Candidate Homo sapiens genes, from OCR of the figure and alias matching: A2M, FASLG, XIAP, HAND2-AS1, MFN2, TLR4, STAT3, KLF13, SIRT7, FOXO1, IGF1, SOD1, BAX, PTEN, PUM2, PRDX6, MIR9-3HG, SLC7A11, BAP1, ACSL4

Caption: BMSC-Exos alleviate MIRI. miR-101a-3p, miR-149-5p and let-7c-5p in BMSC-Exos can activate the PI3K/AKT signaling pathway or inhibit Faslg, further activating the Wnt/β-catenin pathway, enhancing SOD activity and reducing ROS, MDA and LDH levels. BMSC-derived exosomal lncRNA A2M-AS1 can target miR-556-5p and upregulate XIAP expression, alleviating oxidative damage. BMSC-Exos can also activate the HAND2-AS1/miR-17-5p/Mfn2 pathway to reduce H/R-induced myocardial injury. miR-98-5p in BMSC-Exos suppresses cardiac inflammation by inhibiting TLR4 expression and activating the PI3K/AKT pathway. BMSC-derived exosomal miR-25-3p, miR-182 and miR-21-5p can inhibit JAK2/STAT3 and TLR4/NF-κB signaling while targeting the TLR4/PI3K/AKT pathway, promoting macrophage polarization toward the M2 phenotype. Notably, KLF13 is one of the target genes of miR-125a-5p in BMSC-Exos that promotes M2 macrophage polarization, downregulating IL-6, IL-1β and TNF-α expression and upregulating IL-10 expression to suppress inflammation and improve MIRI. miR-125b, miR-183-5p, miR-486-5p, lncRNA HCP5 and miR-19a in BMSC-Exos inhibit SIRT7, FOXO1 and regulate miR-497/IGF1/PI3K/AKT or PTEN/AKT/ERK signaling pathways, downregulating Bax, caspase-3, cleaved-caspase-3 and upregulating Bcl-2 to inhibit MIRI apoptosis. In addition, the lncRNA Mir9-3hg in BMSC-Exos can alleviate ferroptosis by downregulating ACSL4 expression and upregulating GPX4 and GSH expression through the Pum2/PRDX6 axis. miR-330-3p in BMSC-Exos targets and inhibits BAP1 to regulate the SLC7A11/IP3R pathway and suppress mPTP opening, thereby inhibiting ferroptosis. BMSC-Exos, bone marrow mesenchymal stem cell-derived exosomes; MIRI, myocardial ischemia-reperfusion injury; miR/miRNA, microRNA; PI3K, phosphatidylinositol 3-kinase; AKT, protein kinase B; Faslg, fas ligand gene; SOD, superoxide dismutase; ROS, reactive oxygen species; MDA, malondialdehyde; LDH, lactate dehydrogenase; lncRNA, long non-coding RNA; XIAP, X-linked inhibitor of apoptosis protein; Mfn2, mitofusin 2 protein; H/R, hypoxia/reoxygenation; TLR4, toll-like receptor 4; JAK2, Janus kinase 2; STAT3, signal transducer and activator of transcription 3; NF-κB, nuclear factor-κB; KLF13, Krüppel-like transcription factor 13; TNF-α, tumor necrosis factor-α; SIRT7, sirtuin 7; FOXO1, forkhead box transcription factor 1; IGF1, insulin-like growth factor 1; PTEN, phosphatase and tensin homolog deleted on chromosome ten; ERK, extracellular signal-regulated kinase; Bax, Bcl-2 associated X protein; ACSL4, Acyl-CoA synthetase long-chain family member 4; GPX4, glutathione peroxidase 4; GSH, glutathione; Pum2, RNA-binding protein Pumilio2; PRDX6, peroxiredoxin 6; BAP1, BRCA1-associated protein 1; SLC7A11, solute carrier family 7a member 11; IP3R, inositol 1,4,5-trisphosphate receptor; mPTP, mitochondrial permeability transition pore
Paper: Exosome-mediated crosstalk between the cardiovascular and musculoskeletal systems: Mechanisms and therapeutic potential (Review). Qingchen Li, et al. Int J Mol Med. 2025 Sep;56(3). PMC12236749, F3
Pathway figure: BMSC-Exos alleviate MIRI
